TMSB4X: innate immunity interactions
Curated in InnateDB. Organism: Homo sapiens.

ALAS1 interacts with TMSB4X (physical association). two hybrid, PMID 25416956
RAD21 interacts with TMSB4X (physical association). two hybrid, PMID 22145905
TRIM23 interacts with TMSB4X (physical association). two hybrid, PMID 25416956